Chondroitin / heparan sulfate biosynthesis in Haemonchus contortus
Subsystem of Haecon_GEMv05, a genome-scale metabolic model of Haemonchus contortus. It holds 26 reactions and 14 genes.

1. MAR07202, EC 2.4.1.133
   UDP-galactose + Xyl-L-Ser-[protein] -> Gal-Xyl-L-Ser-[protein] + H+ + UDP  (Golgi apparatus)
   Genes: V3C99_000313

2. MAR07203, EC 2.4.1.134
   Gal-Xyl-L-Ser-[protein] + UDP-galactose -> Gal2-Xyl-L-Ser-[protein] + H+ + UDP  (Golgi apparatus)
   Genes: V3C99_013071

3. MAR07205, EC 2.4.1.135
   Gal2-Xyl-L-Ser-[protein] + UDP-glucuronate -> 3-beta-D-glucuronosyl-3-beta-D-galactosyl-4-beta-D-galactosyl-O-beta-D-xylosylprotein + H+ + UDP  (Golgi apparatus)
   Genes: V3C99_011863

4. MAR07207, EC 2.4.1.223
   3-beta-D-glucuronosyl-3-beta-D-galactosyl-4-beta-D-galactosyl-O-beta-D-xylosylprotein + UDP-N-acetylglucosamine -> H+ + heparan sulfate, precursor 1 + UDP  (Golgi apparatus)
   Genes: V3C99_000675

5. MAR07209, EC 2.4.1.223, 2.4.1.224, 2.4.1.225
   heparan sulfate, precursor 2 + UDP-N-acetylglucosamine -> H+ + heparan sulfate, precursor 3 + UDP  (Golgi apparatus)
   Genes: V3C99_000675 or V3C99_011950

6. MAR07211, EC 2.4.1.223, 2.4.1.224, 2.4.1.225
   heparan sulfate, precursor 4 + UDP-N-acetylglucosamine -> H+ + heparan sulfate, precursor 5 + UDP  (Golgi apparatus)
   Genes: V3C99_000675 or V3C99_011950

7. MAR07213, EC 2.4.1.223, 2.4.1.224, 2.4.1.225
   heparan sulfate, precursor 6 + UDP-N-acetylglucosamine -> H+ + heparan sulfate, precursor 7 + UDP  (Golgi apparatus)
   Genes: V3C99_000675 or V3C99_011950

8. MAR07215, EC 2.4.1.223, 2.4.1.224, 2.4.1.225
   heparan sulfate, precursor 8 + UDP-N-acetylglucosamine -> H+ + heparan sulfate, precursor 9 + UDP  (Golgi apparatus)
   Genes: V3C99_000675 or V3C99_011950

9. MAR07216, EC 2.8.2.8
   4 H2O + heparan sulfate, precursor 9 + 4 PAPS -> 4 acetate + 4 H+ + heparan sulfate, precursor 10 + 4 PAP  (Golgi apparatus)
   Genes: V3C99_007526

10. heparosan-N-sulfate-D-glucuronate glucurono-5-epimerase, EC 5.1.3.17
   heparan sulfate, precursor 10 -> heparan sulfate, precursor 11  (Golgi apparatus)
   Genes: V3C99_002445

11. MAR07218, EC 2.8.2.-
   heparan sulfate, precursor 11 + 2 PAPS -> 2 H+ + heparan sulfate, precursor 12 + 2 PAP  (Golgi apparatus)
   Genes: V3C99_019170

12. MAR07219, EC 2.8.2.-
   heparan sulfate, precursor 12 + 3 PAPS -> 3 H+ + heparan sulfate, precursor 13 + 3 PAP  (Golgi apparatus)
   Genes: V3C99_012297

13. MAR07220, EC 2.8.2.23
   heparan sulfate, precursor 13 + PAPS -> H+ + heparan sulfate, precursor 14 + PAP  (Golgi apparatus)
   Genes: V3C99_010508

14. MAR07221, EC 2.8.2.23, 2.8.2.29
   heparan sulfate, precursor 14 + PAPS -> H+ + heparan sulfate, precursor 15 + PAP  (Golgi apparatus)
   Genes: V3C99_009590 or V3C99_010200

15. MAR07222, EC 2.8.2.23, 2.8.2.30
   heparan sulfate, precursor 15 + PAPS -> H+ + heparan sulfate proteoglycan + PAP  (Golgi apparatus)
   Genes: V3C99_009590 or V3C99_010200 or V3C99_010508

16. MAR07490
   chondroitin sulfate C (GalNAc6S-GlcA) and D (GlcNAc6S-GlcA2S), precursor 1 + 2 PAPS -> chondroitin sulfate E (GalNAc4,6diS-GlcA), precursor 2 + 2 H+ + 2 PAP  (Golgi apparatus)

17. MAR07493, EC 2.4.1.175, 2.4.1.226
   chondroitin sulfate E (GalNAc4,6diS-GlcA), precursor 2 + UDP-glucuronate -> chondroitin sulfate E (GalNAc4,6diS-GlcA), precursor 3 + H+ + UDP  (Golgi apparatus)
   Genes: V3C99_002661 or V3C99_003240

18. MAR07494, EC 2.4.1.226
   chondroitin sulfate E (GalNAc4,6diS-GlcA), precursor 3 + UDP-N-acetylglucosamine -> chondroitin sulfate E (GalNAc4,6diS-GlcA), precursor 4 + H+ + UDP  (Golgi apparatus)
   Genes: V3C99_002661 or V3C99_003240

19. MAR07495, EC 2.4.1.175, 2.4.1.226
   chondroitin sulfate A (GalNAc4S-GlcA), B (IdoA2S-GalNAc4S), and E (GalNAc4,6diS-GlcA), precursor 1 + UDP-glucuronate -> chondroitin sulfate A (GalNAc4S-GlcA) and B (IdoA2S-GalNAc4S), precursor 2 + H+ + UDP  (Golgi apparatus)
   Genes: V3C99_002661 or V3C99_003240

20. MAR07496, EC 2.4.1.226
   chondroitin sulfate A (GalNAc4S-GlcA) and B (IdoA2S-GalNAc4S), precursor 2 + UDP-N-acetylglucosamine -> chondroitin sulfate A (GalNAc4S-GlcA) and B (IdoA2S-GalNAc4S), precursor 3 + H+ + UDP  (Golgi apparatus)
   Genes: V3C99_002661 or V3C99_003240

21. MAR07497
   chondroitin sulfate A (GalNAc4S-GlcA) and B (IdoA2S-GalNAc4S), precursor 3 -> chondroitin sulfate B (IdoA2S-GalNAc4S), precursor 4  (Golgi apparatus)

22. MAR07520, EC 2.4.1.175, 2.4.1.226
   chondroitin sulfate C (GalNAc6S-GlcA) and D (GlcNAc6S-GlcA2S), precursor 1 + UDP-glucuronate -> chondroitin sulfate C (GalNAc6S-GlcA), precursor 2 + H+ + UDP  (Golgi apparatus)
   Genes: V3C99_002661 or V3C99_003240

23. MAR07521, EC 2.4.1.226
   chondroitin sulfate C (GalNAc6S-GlcA), precursor 2 + UDP-N-acetylglucosamine -> chondroitin sulfate C (GalNAc6S-GlcA), precursor 3 + H+ + UDP  (Golgi apparatus)
   Genes: V3C99_002661 or V3C99_003240

24. MAR07535, EC 2.4.1.175, 2.4.1.226
   chondroitin sulfate D (GlcNAc6S-GlcA2S) precursor 2 + UDP-glucuronate -> chondroitin sulfate D (GlcNAc6S-GlcA2S), precursor 3 + H+ + UDP  (Golgi apparatus)
   Genes: V3C99_002661 or V3C99_003240

25. MAR07536, EC 2.4.1.226
   chondroitin sulfate D (GlcNAc6S-GlcA2S), precursor 3 + UDP-N-acetylglucosamine -> chondroitin sulfate D (GlcNAc6S-GlcA2S), precursor 4 + H+ + UDP  (Golgi apparatus)
   Genes: V3C99_002661 or V3C99_003240

26. MAR07554
   chondroitin sulfate E (GalNAc4,6diS-GlcA), precursor 5b + PAPS -> chondroitin sulfate E (GalNAc4,6diS-GlcA) proteoglycan + H+ + PAP  (Golgi apparatus)
   Evidence: PMID 10956661